Pathway figure: A model of the pathway involved in melanin formation and larval pigmentation
Paper: Toll ligand Spätzle3 controls melanization in the stripe pattern formation in caterpillars. Yûsuke KonDo, et al. Proc Natl Acad Sci U S A. 2017 Aug 1;114(31):8336-8341. PMC5547650, F5

Caption: A model of the pathway involved in melanin formation and larval pigmentation. (A) A model of melanin formation through the Spz-3/Toll-8 pathway of the B. mori larval epidermis. Spz-3 may activate Toll-8 and up-regulate the yellow expression in the pigmented area (red letters). (B) Antimicrobial peptide expression through the Spz/Toll signaling pathway and melanin formation through the prophenol oxidase (pro-PO) pathway in the innate immunity in insects (based on refs. , , and ). Factors with asterisks (HP14 and HP6) are known to be involved in these two pathways in M. sexta, but it is not clear whether these factors are conserved among insects. Broken lines indicate uncertified pathways. Green letters indicate enzymes involved in melanin synthesis. AMP, antimicrobial peptide; βGRP, β-1,3-glucan recognition protein; Lys-PG, lysine-containing peptidoglycan; PGRP, peptidoglycan recognition proteins; PO, phenol oxidase; Pro-HP, precursor of hemolymph protease; Pro-PO, precursor of phenol oxidase.
